Pyruvate metabolism - Dolosigranulum pigrum in Dolosigranulum pigrum
Subsystem of iDPM21RW: Model of Dolosigranulum pigrum 83VPs KB5 (BioModels MODEL2012220003), a genome-scale metabolic model of Dolosigranulum pigrum. It holds 16 reactions and 21 genes.

reaction | equation | compartment | EC | gene rule | PMID
ACALD: Acetaldehyde dehydrogenase (acetylating) | Acetaldehyde + CoA + NAD+ ⇌ Acetyl-CoA + H+ + NADH | cytosol | 1.2.1.10 | WP_112788999.1 or WP_143333867.1 | -
ACACT1r: Acetyl-CoA C-acetyltransferase | 2 Acetyl-CoA ⇌ Acetoacetyl-CoA + CoA | cytosol | 2.3.1.9 | WP_143333054.1 or WP_143333907.1 | -
ACCOAC: Acetyl-CoA carboxylase | Acetyl-CoA + ATP + Bicarbonate → ADP + H+ + Malonyl-CoA + Phosphate | cytosol | 6.4.1.2 | WP_112779027.1 or WP_143333039.1 or (WP_112779027.1 and WP_143333038.1) or (WP_112779027.1 and WP_143333039.1) or (WP_112779026.1 and WP_112779027.1 and WP_143333039.1) or (WP_112779027.1 and WP_143333038.1 and WP_143333039.1) | -
PTAr: Phosphotransacetylase | Acetyl-CoA + Phosphate ⇌ Acetyl phosphate + CoA | cytosol | 2.3.1.8 | WP_143333768.1 | -
ACKr: Acetate kinase | Acetate + ATP ⇌ Acetyl phosphate + ADP | cytosol | 2.7.2.15, 2.7.2.1 | WP_077862727.1 | -
ACYP_2: Acylphosphatase (2) | Acetyl phosphate + H2O → Acetate + H+ + Phosphate | cytosol | 3.6.1.7 | WP_112791200.1 | -
FUM: Fumarase | Fumarate + H2O ⇌ L-Malate | cytosol | 4.2.1.2 | WP_143332983.1 | -
ME1: Malic enzyme (NAD) | L-Malate + NAD+ → CO2 + NADH + Pyruvate | cytosol | 1.1.1.39, 1.1.1.38 | WP_143333649.1 | -
LDH_L: L-lactate dehydrogenase | L-Lactate + NAD+ ⇌ H+ + NADH + Pyruvate | cytosol | 1.1.1.27 | WP_004635074.1 | -
PC: Pyruvate carboxylase | ATP + Bicarbonate + Pyruvate → ADP + H+ + Oxaloacetate + Phosphate | cytosol | 6.4.1.1 | WP_143333872.1 | -
PFL: Pyruvate formate lyase | CoA + Pyruvate → Acetyl-CoA + Formate | cytosol | 2.3.1.54 | WP_111950428.1 or WP_112790173.1 | -
PFOR: Pyruvate flavodoxin oxidoreductase | CoA + H+ + Pyruvate + Flavodoxin (oxidized) - obsolete → Acetyl-CoA + CO2 + Flavodoxin (reduced) - obsolete | cytosol | 1.2.7.-, 1.2.7.1 | - | -
ME2: Malic enzyme (NADP) | L-Malate + NADP+ → CO2 + NADPH + Pyruvate | cytosol | 1.1.1.40 | WP_143333649.1 | -
PYK: Pyruvate kinase | ADP + H+ + Phosphoenolpyruvate → ATP + Pyruvate | cytosol | 2.7.1.40 | WP_004635767.1 | -
GLYOX: Hydroxyacylglutathione hydrolase | H2O + (R)-S-Lactoylglutathione → Reduced glutathione + H+ + D-Lactate | cytosol | 3.1.2.6 | WP_111950268.1 or WP_143333396.1 | -
LGTHL: Lactoylglutathione lyase | Reduced glutathione + Methylglyoxal → (R)-S-Lactoylglutathione | cytosol | 4.4.1.5 | WP_112767566.1 | -

Genes: WP_143333054.1, WP_143333907.1, WP_112788999.1, WP_143333867.1, WP_112779027.1, WP_143333039.1, WP_143333038.1, WP_112779026.1, WP_077862727.1, WP_112791200.1, WP_143332983.1, WP_111950268.1, WP_143333396.1, WP_004635074.1, WP_112767566.1, WP_143333649.1, WP_143333872.1, WP_111950428.1, WP_112790173.1, WP_143333768.1, WP_004635767.1